# Nek3 (NIMA (never in mitosis gene a)-related expressed kinase 3)

Organism: Mus musculus
Source: PhosphoSitePlus regulatory sites

Modified sites with a known effect (1):
- T477 phosphorylation: PRLDEEDtDFEEDNE | function: acetylation | process: cytoskeletal reorganization | note: regulates neuronal morphology and polarity;  regulates the level of alpha-tubulin acetylation (Ac-tubulin) | PMID 19509051

Protein type: EC 2.7.11.1; KINASE; Kinase, protein; Protein kinase, Other; Protein kinase, Ser/Thr (non-receptor)
UniProt: Q9R0A5
